Organism: Mus musculus
Source: CORUM
Purification: coimmunoprecipitation;  cosedimentation through density gradients;  molecular sieving
Reference: PMID 14718540

Subunits (3):
- Hps3 (HPS3, biogenesis of lysosomal organelles complex 2 subunit 1): Hermansky-Pudlak syndrome 3 protein homolog
- Hps5 (HPS5, biogenesis of lysosomal organelles complex 2 subunit 2): Hermansky-Pudlak syndrome 5 protein homolog 
- Hps6 (HPS6, biogenesis of lysosomal organelles complex 2 subunit 3): Hermansky-Pudlak syndrome 6 protein homolog 

Complex: BLOC-2 (biogenesis of lysosome-related organelles complex 2)
The results indicate that the Hps3, Hps5, and Hps6 proteins regulate vesicle trafficking to lysosome-related organelles at the physiological level as components of the BLOC-2 complex.
Functions: endosome organization; lysosome organization; vacuole organization
Disease: HPS1-7 are involved in Hermansky-Pudlak syndrome (HPS), which comprises at least seven different autosomal recessive disorders (referred to as HPS-1 through -7) that share the clinical manifestations of oculocutaneous albinism combined with platelet storage pool deficiency and do not present with the severe immunodeficiency and giant intracellular granules characteristic of Chediak-Higashi syndrome (PMID:15030569).
